oxidized 2-acyl-sn-glycero-3-phosphoethanolamine
================================================

SwissLipids class SLM:000782280.
Parent class: 2-acyl-sn-glycero-3-phosphoethanolamine
Formula: C6H13NO7PR
SMILES: P(OC[C@@H](CO)OC(*)=O)(=O)(OCC[NH3+])[O-]
ChEBI: CHEBI:167121
Lipid structures in the class: 4